Enzyme: protochlorophyllide reductase
EC 1.3.1.33
Class: Oxidoreductases > Acting on the CH-CH group of donors > With NAD+ or NADP+ as acceptor
Systematic name: chlorophyllide-a:NADP+ 7,8-oxidoreductase
Also called: NADPH2-protochlorophyllide oxidoreductase; NADPH-protochlorophyllide oxidoreductase; NADPH-protochlorophyllide reductase; protochlorophyllide oxidoreductase (ambiguous); protochlorophyllide photooxidoreductase; light-dependent protochlorophyllide reductase

[Reaction]
  chlorophyllide a + NADP+ = protochlorophyllide + NADPH + H+

[Reactions in KEGG]
  Divinyl chlorophyllide a + NADP+ <=> Divinylprotochlorophyllide + NADPH + H+ (R06286)
  Chlorophyllide + NADP+ <=> Protochlorophyllide + NADPH + H+ (R03845)

[Substrates]
  chlorophyllide a; NADP+

[Products]
  protochlorophyllide; NADPH; H+

[Pathways]
  Porphyrin metabolism (map00860)
  Metabolic pathways (map01100)
  Biosynthesis of secondary metabolites (map01110)

[Comment]
  The enzyme catalyses a light-dependent trans-reduction of the D-ring of protochlorophyllide; the product has the (7S,8S)-configuration.

[Orthologs]
  protochlorophyllide reductase (por, K00218): Arabidopsis POR_C, PORB, PORA

[History]
  EC 1.3.1.33 created 1984

[References]
  Apel K et al. The protochlorophyllide holochrome of barley (Hordeum vulgare L.). Isolation and characterization of the NADPH:protochlorophyllide oxidoreductase. Eur J Biochem 111:251-8 (1980) PMID:7439188
  Griffiths WT. Reconstitution of chlorophyllide formation by isolated etioplast membranes. Biochem J 174:681-92 (1978) PMID:31865
